Equation: androst-4-ene-3,17-dione + NADPH + O2 + H(+) = testololactone + NADP(+) + H2O
Left side:
- androst-4-ene-3,17-dione: CHEBI:16422; formula C19H26O2, charge 0; SMILES C[C@]12CCC(=O)C=C1CC[C@@H]1[C@@H]2CC[C@]2(C)C(=O)CC[C@@H]12
- NADPH [NADPH(4−)]: CHEBI:57783; formula C21H26N7O17P3, charge -4; SMILES NC(=O)C1=CN([C@@H]2O[C@H](COP(=O)([O-])OP(=O)([O-])OC[C@H]3O[C@@H](n4cnc5c(N)ncnc54)[C@H](OP(=O)([O-])[O-])[C@@H]3O)[C@@H](O)[C@H]2O)C=CC1
- O2 [dioxygen]: CHEBI:15379; formula O2, charge 0; SMILES O=O
- H(+) [hydron]: CHEBI:15378; formula H, charge 1; SMILES [H+]
Right side:
- testololactone: CHEBI:18084; formula C19H26O3, charge 0; SMILES C[C@]12CCC(=O)C=C1CC[C@@H]1[C@@H]2CC[C@]2(C)OC(=O)CC[C@@H]12
- NADP(+) [NADP(3−)]: CHEBI:58349; formula C21H25N7O17P3, charge -3; SMILES NC(=O)c1ccc[n+]([C@@H]2O[C@H](COP(=O)([O-])OP(=O)([O-])OC[C@H]3O[C@@H](n4cnc5c(N)ncnc54)[C@H](OP(=O)([O-])[O-])[C@@H]3O)[C@@H](O)[C@H]2O)c1
- H2O [water]: CHEBI:15377; formula H2O, charge 0; SMILES O
Reaction SMILES (left to right): [H][C@@]12CCC3=CC(=O)CC[C@]3(C)[C@@]1([H])CC[C@]1(C)C(=O)CC[C@@]21[H].NC(=O)C1=CN([C@@H]2O[C@H](COP(=O)([O-])OP(=O)([O-])OC[C@H]3O[C@@H](N4C=NC5=C4N=CN=C5N)[C@H](OP(=O)([O-])[O-])[C@@H]3O)[C@@H](O)[C@H]2O)C=CC1.O=O.[H+]>>[H][C@@]12CCC3=CC(=O)CC[C@]3(C)[C@@]1([H])CC[C@]1(C)OC(=O)CC[C@@]21[H].NC(=O)C1=CC=C[N+]([C@@H]2O[C@H](COP(=O)([O-])OP(=O)([O-])OC[C@H]3O[C@@H](N4C=NC5=C4N=CN=C5N)[C@H](OP(=O)([O-])[O-])[C@@H]3O)[C@@H](O)[C@H]2O)=C1.[H]O[H]
Status: approved, chemically balanced.

Literature: PMID:3486863, PMID:3486864

Enzyme classification: EC 1.14.13.54, ketosteroid monooxygenase
Cross-references: MetaCyc RXN-781; KEGG R08205
Rhea entry RHEA:19561.
